# tRNA(Sec)
KEGG compound C16636

Reactions
- ATP + L-Serine + tRNA(Sec) <=> AMP + Diphosphate + L-Seryl-tRNA(Sec) (R08218, EC 6.1.1.11)

Comment
- Generic compound in reaction hierarchy
- Sec = selenocysteine

Cross-references
- PubChem: 51090962
